Methane degradation in Pichia angusta (Yeast) (Hansenula polymorpha)

Class: Energy metabolism

Member: Alcohol oxidase, gene MOX, UniProt P04841, EC 1.1.3.13
  a primary alcohol + O2 = an aldehyde + H2O2 [RHEA:19829]
  Cofactors: FAD
  Location: Peroxisome matrix
